# KLKB1
Organism: Homo sapiens
Identifier: P03952
Protein name: Plasma kallikrein

Regulation collected from pathway and interaction resources:
- F12 (Coagulation factor XII) activates KLKB1 [HPRD, SIGNOR, SPIKE, Wang; PMID 3521732, 28966616]
- Signalling regulators without a cited paper, each activates KLKB1: PRCP [Wang]
- Signalling regulators without a cited paper, each inhibits KLKB1: SERPING1 [Wang]
- Cleavage at Arg390 by F12 [SIGNOR; PMID 28966616]
- Binding partners, no direction known: SERPINA5 [HINT, HPRD; PMID 11864713, 2551064]

Intercellular roles and location: extracellular, receptor, secreted